Organism: Homo sapiens

Regulation collected from pathway and interaction resources:
VCAM1 (Vascular cell adhesion protein 1) acts on [this complex] [CellChatDB, CellPhoneDB, ICELLNET; PMID 9525279, 16943205]
DOK1 (Docking protein 1) inhibits [this complex] [SIGNOR; PMID 19118207]
ICAM3 (Intercellular adhesion molecule 3) activates [this complex] [CellPhoneDB, ICELLNET, SIGNOR; PMID 8777714]
ITGB1BP1 (Integrin beta-1-binding protein 1) inhibits [this complex] [SIGNOR; PMID 19118207]
TLN1 (Talin-1) activates [this complex] [SIGNOR; PMID 19118207]

Intercellular roles and location: adhesion, cell adhesion, cell surface, cell surface ligand, extracellular, matrix adhesion, plasma membrane, plasma membrane transmembrane, receptor, transmembrane

Target: ITGAD+ITGB2
Identifier: complex of P05107_Q13349